# Scnn1a (sodium channel epithelial 1 subunit alpha)

Organism: Rattus norvegicus
Source: PhosphoSitePlus regulatory sites

Modified sites with a known effect (2):
- S617 phosphorylation: MLLRRFRsRYWSPGR | function: activity, inhibited | PMID 35525869
- S621 phosphorylation: RFRSRYWsPGRGARG | function: activity, induced; intracellular localization; phosphorylation | note: primes phosphorylation at S617 | PMID 15234985; 21220922; 35525869

Protein type: Channel, sodium; Membrane protein, integral; Membrane protein, multi-pass; Transporter, ion channel
UniProt: P37089
